Organism: Pachysolen tannophilus (Yeast)

Sub-pathway: L-arginine from L-ornithine and carbamoyl phosphate
Step 1 of 3: Ornithine transcarbamylase, mitochondrial, gene OTC, UniProt P14995, EC 2.1.3.3
  carbamoyl phosphate + L-ornithine = L-citrulline + phosphate + H(+) [RHEA:19513]
  Location: Mitochondrion matrix

Pathway: L-arginine biosynthesis (amino-acid biosynthesis) in Pachysolen tannophilus (Yeast).
